# FBXW11
Organism: Homo sapiens
Modification: ubiquitination
Protein name: F-box/WD repeat-containing protein 11

Substrates and sites (the sources may list a subunit or partner of the modifying enzyme):
1. NFKBIA: Lys21 [SIGNOR; PMID 7479976, 9990853]; Lys22 [SIGNOR; PMID 7479976, 9990853]